Protein complexes predicted from mass spectrometry experiments, hu.MAP 3.0, confidence level 1 of 6 (1 is the highest)
Organism: Homo sapiens

Complex 03520.1: NFATC1, NFATC3, PPP3R2, SIK3
Complex 03521.1: RHOD, C1orf198, DAAM1
Complex 03522.1: FUNDC1, MZB1, FUNDC2
Complex 03523.1: UGT1A7, UGT1A10, UGT1A8
Complex 03524.1: PODXL, NATD1
Complex 03525.1: PQBP1, UBL5
Complex 03526.1: ISCA2, RAB37
Complex 03527.1: LIFR, PAQR3, MARCHF1, ZNRF3
Complex 03528.1: ST3GAL1, GOLPH3L, GOLPH3
Complex 03529.1: NFKBIL1, LUC7L2
Complex 03530.1: OGA, DEPDC5, SAMTOR, NPRL2
Complex 03531.1: PRSS8, IL27RA
Complex 03532.1: CD9, ANTXR2, CD81, ACTG2, CAPS, IGSF8, SLC7A7
Complex 03533.1: PLS3, AARS1, PLS1, EFHD2
Complex 03534.1: WDR91, WFDC2
Complex 03535.1: DHX37, UTP14A
Complex 03536.1: AP3B1, AP3D1, AP3B2, AP3S1, RNF167
Complex 03537.1: MAGEB16, MAGEA4, P43362, UVSSA, AMOT, SAXO6
Complex 03538.1: GJA8, DNASE1L2
Complex 03539.1: HS3ST2, HS3ST4
Complex 03540.1: ITGA4, CST9
Complex 03541.1: LRRTM4, LRRTM3
Complex 03542.1: RPS6KA3, RPS6KA1
Complex 03543.1: AAMP, AEN
Complex 03544.1: ARL9, CKAP2L
Complex 03545.1: EIF4E2, GIGYF1, GIGYF2
Complex 03546.1: GABRB3, GABRB2, GABRA6
Complex 03547.1: NUDT22, SPATA7
Complex 03548.1: EEF2, FBXO9
Complex 03549.1: ZNF217, UBALD2
Complex 03550.1: RGS12, GNG7, GNAI3, GNG4, GNG11, SMPDL3B, GNB4, GNG12
Complex 03551.1: DBT, PTGR3
Complex 03552.1: PPP1R35, TRIM9
Complex 03553.1: AGT, CIRSR
Complex 03554.1: MRPS35, PTCD3
Complex 03555.1: IRAK2, TIRAP
Complex 03556.1: CAVIN2, MECR, DMRT1
Complex 03557.1: STIMATE, GPR151
Complex 03558.1: DDAH1, PTGR1, STING1
Complex 03559.1: EIF1AY, EIF1AX, UHRF1
